Organism: Aliivibrio salmonicida (strain LFI1238) (Vibrio salmonicida (strain LFI1238))

Sub-pathway: L-tryptophan from chorismate
Step 5 of 5: Tryptophan synthase alpha chain, gene trpA (VSAL_I1149), UniProt B6EJA2, EC 4.2.1.20
  (1S,2R)-1-C-(indol-3-yl)glycerol 3-phosphate + L-serine = D-glyceraldehyde 3-phosphate + L-tryptophan + H2O [RHEA:10532]
  Function: The alpha subunit is responsible for the aldol cleavage of indoleglycerol phosphate to indole and glyceraldehyde 3-phosphate.
  Evidence for the pathway: by sequence model
Step 5 of 5: Tryptophan synthase beta chain, gene trpB (VSAL_I1150), UniProt B6EJA3, EC 4.2.1.20
  (1S,2R)-1-C-(indol-3-yl)glycerol 3-phosphate + L-serine = D-glyceraldehyde 3-phosphate + L-tryptophan + H2O [RHEA:10532]
  Cofactors: pyridoxal 5'-phosphate
  Function: The beta subunit is responsible for the synthesis of L-tryptophan from indole and L-serine.
  Evidence for the pathway: by sequence model

Pathway: L-tryptophan biosynthesis (amino-acid biosynthesis) in Aliivibrio salmonicida (strain LFI1238) (Vibrio salmonicida (strain LFI1238)).
